# Module M2: DNA recombination

Organism: Escherichia coli str. K-12 substr. MG1655
Source: Abasy Atlas
Method: natural decomposition of the regulatory network into locally independent modules

Genes:
- dicA: DicA DNA-binding transcriptional dual regulator
- dicB: Qin prophage; cell division inhibition protein
- dicC: Qin prophage; DNA-binding transcriptional regulator for DicB
- insD7
- intQ: Qin prophage; predicted defective integrase
- ydfD: Qin prophage; predicted protein
- ydfE: Qin prophage; predicted protein
- ydfW: Qin prophage; predicted protein
- ydfX: Qin prophage; predicted protein

Enriched processes: DNA recombination (GO:0006310, q = 1.0e-02); cell cycle (GO:0007049, q = 2.0e-04); DNA integration (GO:0015074, q = 2.1e-03); transposition (GO:0032196, q = 3.9e-02); cell division (GO:0051301, q = 4.3e-04); regulation of cell division (GO:0051302, q = 3.9e-02); establishment of integrated proviral latency (GO:0075713, q = 3.0e-02)
